Peptide GPCRs
Danio rerio pathway, WikiPathways WP1338
This pathway was inferred from Homo sapiens pathway WP24(r20727)] with a 50% conversion rate.
Classified as: G protein mediated signaling pathway

G protein mediated signaling pathway for a number of receptor classes.

Steps of the pathway:
- Oxytocin binds (AVPR2, AVPR1A, AVPR1B, OXTR)
- fshr leads to Gs Pathway
- AVPR1A leads to Gq/G11 Pathway
- AVPR1B leads to Gq/G11 Pathway
- LOC560609 (tshr) leads to Gs Pathway
- AGTR1 leads to Gq/G11 Pathway
- AVPR2 leads to Gs Pathway
- mc2r leads to Gs Pathway
- nmbrl leads to Gq/G11 Pathway
- mc1r leads to Gs Pathway
- LOC567289 (grpr) leads to Gq/G11 Pathway
- GNRHR leads to Gq/G11 Pathway
- TRHR leads to Gq/G11 Pathway
- ednra (ednraa) leads to Gq/G11 Pathway
- ednrb1 (ednrba) leads to Gq/G11 Pathway
- CH211-150O20.3 (galr1a) leads to Gi/Go Pathway
- LOC569038 (cckar) leads to Gq/G11 Pathway
- LOC100004938 (si:dkey-63b1.1) leads to Gq/G11 Pathway
- CCKBR leads to Gq/G11 Pathway
- npy1r leads to Gi/Go Pathway
- OPRD1 (oprd1a) leads to Gi/Go Pathway
- oprk1 leads to Gi/Go Pathway
- TACR1 leads to Gq/G11 Pathway
- LOC100004831 leads to Gq/G11 Pathway
- oprm1 leads to Gi/Go Pathway
- CH211-1N9.11 (tacr2) leads to Gq/G11 Pathway
- TACR3 leads to Gq/G11 Pathway

Also drawn, without a connecting line: (LOC797181 (cxcr1), FPR1, FPRL1, FPRL2, LOC796724 (cxcr2), c3ar1, c5ar1); (cxcr3.1, CCR5, cxcr3.2, CXCR4, ccr7, CX3CR1, CCR8, CCR-9, CXCR6, CCR2, CCR1, CCR10, CCR3, FY, LOC100005361, CCR6); (LOC566521, LOC557645 (sstr1b), LOC566989 (sstr3a), zgc:85682 (sstr5), LOC568254 (sstr1a))

Gene products (45): LOC566521, cxcr1, npy2r, cxcr3.1, si:dkey-63b1.1, fpr1, agtr2, nmbr, tac4, cxcr3.2, sstr1b, bdkrb1, ccr7, atp8a1, oprm1, galr1a, cckar, mc3r, lhcgr, ednraa, sstr3a, grpr, ednrba, mc4r, fshr, tshr, mc2r, npy1r, sstr5, tacr2, mc5ra, mc1r, npy4r, ccr2, oprk1, sstr1a, LOC100004831, si:ch211-250n8.1, cxcr2, oprd1a, oprl1, ccr10, c3ar1, c5ar1, LOC100005361

Small molecules: Oxytocin

Diagram labels: Vasopressin and Oxytocin Receptors; Glycoprotein Hormone Receptors; Chemokine Receptors; Angiotensin Receptors; Melanocortin Receptors; Bombesin Receptors; Somatostatin Receptors; Chemotactic Receptors; Releasing Hormone Receptors; Endothelin Receptors; Galanin Receptors; Cholecystokinin/ Gastrin Receptors; Bradykinin Receptors; Neuropeptide Y Receptors; Opioid Receptors; Tachykinin Receptors; Neurotensin Receptors
Notes on components:
- NTSR2: CAA71233 - human AA#
- NPY6R: human Acc# BAA13103